palmitoleate biosynthesis IV (fungi and animals)

Organisms with evidence: Sorghum bicolor, Saccharomyces cerevisiae, Rattus norvegicus
Source: MetaCyc

Reactions in order:
1. palmitoyl-CoA + 2 ferrocytochrome b5 + oxygen + 2 H+ => palmitoleoyl-CoA + 2 ferricytochrome b5 + 2 H2O (EC 1.14.19.1; RXN-10664)
   enzyme: palmitoyl-CoA 9-desaturase [Sorghum bicolor], encoded by DES1 (A3F5L2)
   enzyme: palmitoyl-CoA 9-desaturase [Saccharomyces cerevisiae], encoded by OLE1 (YGL055W); located in endoplasmic reticulum membrane
   enzyme: palmitoleoyl-CoA 9-desaturase [Rattus norvegicus], encoded by Scd1 (P07308); located in endoplasmic reticulum membrane
2. palmitoleoyl-CoA + H2O => H+ + palmitoleate + coenzyme A (EC 3.1.2.20; RXN-10662)
   enzyme: acyl-CoA thioesterase, gene not recorded

Genes (3): DES1, OLE1, Scd1

Identifier: PWY3O-1801
Synonyms: palmitoleic acid biosynthesis; monounsaturated fatty acid biosynthesis; unsaturated fatty acid biosynthesis
Pathway class: Palmitoleate Biosynthesis
Linked pathways: palmitoyl-CoA -> palmitate biosynthesis I (type I fatty acid synthase)
Expected taxonomic range: Eukaryota
